A compound

Properties
* Formula: C17H18ClN3O6S2
* Exact mass: 459.0326
* Mol weight: 459.9243

Classification
* Natural toxins > Fungal toxins > Mycotoxins > Others

This compound is Sporidesmin J.
KEGG compound C16768

Cross-references
* CAS: 69799-25-3
* PubChem: 96023292
* ChEBI: 80715
* NIKKAJI: J152.068G
